Curated chemical-gene interactions, Comparative Toxicogenomics Database
Organism: Rattus norvegicus

The compound results in decreased expression of mRNA:
- Glul, Th (PMID 16943606)
- Mt1a, Slc1a3 (PMID 12387356)
- Nos1, Tgfb1 (PMID 16476481)

The compound results in increased expression of mRNA:
- Cxcl2 (PMID 11708899)
- Hspa4 (PMID 26097037)

The compound results in decreased expression of protein:
- Glul (PMID 16943606)

Effects on cell and tissue processes:
- the compound results in increased apoptotic process, in Hippocampus (PMID 26097037)
- [the compound co-treated with manganese phosphate] results in increased neuron death, in Globus Pallidus (PMID 16865682)
- [the compound co-treated with manganese phosphate] results in increased neuron death, in Neostriatum (PMID 16865682)

Compound: manganese sulfate (MeSH C039798)
